Lipid IV(A) biosynthesis in Rickettsia akari (strain Hartford)

Class: Glycolipid biosynthesis

Sub-pathway: lipid IV(A) from (3R)-3-hydroxytetradecanoyl-[acyl-carrier-protein] and UDP-N-acetyl-alpha-D-glucosamine
Step 6 of 6: Tetraacyldisaccharide 4'-kinase, gene lpxK (A1C_05575), UniProt A8GPM5, EC 2.7.1.130
  a lipid A disaccharide + ATP = a lipid IVA + ADP + H(+) [RHEA:67840]
  Evidence for the pathway: by sequence model
